EC 2.7.11.8: Fas-activated serine/threonine kinase

Other names: FAST; FASTK
Class: Transferases (EC 2.-.-.-) > Transferring phosphorus-containing groups (EC 2.7.-.-) > Protein-serine/threonine kinases (EC 2.7.11.-)
Reaction catalysed:
- L-seryl-[Fas-activated protein] + ATP = O-phospho-L-seryl-[Fas-activated protein] + ADP + H(+)
- L-threonyl-[Fas-activated protein] + ATP = O-phospho-L-threonyl-[Fas-activated protein] + ADP + H(+)
Rhea reactions: L-seryl-[Fas-activated protein] + ATP = O-phospho-L-seryl-[Fas-activated protein] + ADP + H(+) (RHEA:15881); L-threonyl-[Fas-activated protein] + ATP = O-phospho-L-threonyl-[Fas-activated protein] + ADP + H(+) (RHEA:53920)
Comments:
- This enzyme is activated during Fas-mediated apoptosis.
- Following Fas ligation, the enzyme, which is constitutively phosphorylated, is dephosphorylated, and it is the dephosphorylated form that causes phosphorylation of TIA-1, a nuclear RNA-binding protein.
- Phosphorylation of TIA-1 precedes the onset of DNA fragmentation.
- Formerly EC 2.7.1.37.

Swiss-Prot proteins (2 in 2 organisms):
- Homo sapiens (Human): FASTK (Q14296)
- Mus musculus (Mouse): Fastk (Q9JIX9)
